STARD10 (Homo sapiens): relations recorded in Comparative Toxicogenomics Database
Gene-to-gene relations here were derived automatically, often by joining two papers through a shared chemical. They need not mean that one gene acts on the other.

STARD10 has its expression controlled by NOG [PMID 27188386]; TP73.
STARD10 is affected by 14-Deoxy-11,12-didehydroandrographolide [PMID 22101062]; 17beta-estradiol [PMID 22217510]; 17beta-hydroxy-17-methylestra-4,9,11-trien-3-one [PMID 17010196]; 2,2',4,4'-Tetrabromodiphenyl ether [PMID 31675489]; 2,4,6-tribromophenol [PMID 31675489]; 2,4-dibromophenyl 2,4,6-tribromophenyl ether [PMID 31675489]; CGP 52608 [PMID 28238834]; FR900359 [PMID 37730182]; N(alpha)-methyl-L-tryptophan [PMID 31054353]; N-methyl-4-phenylpyridinium [PMID 24810058]; aflatoxin B1 [PMID 20106945]; all-trans-retinoic acid [PMID 33167477]; aristolochic acid A [PMID 33212167]; benzo[a]pyrene [PMID 21839799, 22228805, 27901495, 32234424]; bis(2-ethylhexyl) phthalate [PMID 31163220]; bisphenol A [PMID 21786754, 27685785, 29275510, 30903817, 31675489, 32156529 and 1 more]; butan-1-ol [PMID 29432896]; copper(II) sulfate [PMID 19549813]; cyclosporin A [PMID 20106945, 21865292, 25562108, 27989131]; dorsomorphin [PMID 27188386]; doxorubicin [PMID 29803840]; ethyl methanesulfonate [PMID 23649840]; formaldehyde [PMID 23649840]; gallic acid [PMID 34408198]; lead(0) [PMID 28903495].
STARD10 is affected by methylarsonous acid [PMID 18448484]; norethisterone acetate [PMID 22217510]; p-chloromercuribenzoic acid [PMID 27188386]; paracetamol [PMID 22230336, 26690555, 29067470, 33387578]; silicon dioxide [PMID 25895662, 34973136]; sirolimus [PMID 21245298]; sodium arsenite [PMID 18448484, 21457566, 29301061, 36209798]; sulforaphane [PMID 31838189]; sunitinib [PMID 31533062]; trichostatin A [PMID 28542535]; valproic acid [PMID 26272509, 27188386]; vorinostat [PMID 27188386].
STARD10 is in a complex with RORA.